leucopelargonidin and leucocyanidin biosynthesis (MetaCyc pathway; reactions matched in BKMS-react)

- dihydroflavonol 4-reductase (EC 1.1.1.219) [Arabidopsis thaliana DFRA]: (+)-dihydroquercetin + NADPH = cis-3,4-leucocyanidin + NADP+
   note: dihydrokaempferol 4-reductase; Also acts, in the reverse direction, on |FRAME: CPD-474| and |FRAME: CPD-7087|; each dihydroflavonol is reduced to the corresponding cis-flavan-3,4-diol. NAD+ can act instead of NADP+, but more slowly. Involved in the biosynthesis of anthocyanidins in plants.; natural substrates
   ids: KEGG R03636; MetaCyc RXN-600; BRENDA BS230654,BS371573
- dihydroflavonol 4-reductase (EC 1.1.1.219) [Arabidopsis thaliana DFRA]: (+)-dihydrokaempferol + NADPH = cis-3,4-leucopelargonidin + NADP+
   note: dihydrokaempferol 4-reductase; natural substrates
   ids: KEGG R03123; MetaCyc DIHYDROKAEMPFEROL-4-REDUCTASE-RXN; BRENDA BS230655,BS394832
- flavonoid 3'-monooxygenase (EC 1.14.14.82) [Arabidopsis thaliana CYP75B1]: (+)-dihydrokaempferol + reduced [NADPH-hemoprotein reductase] + dioxygen = (+)-taxifolin + oxidized [NADPH-hemoprotein reductase] + H2O + H+
   note: natural substrates, generic, protein
   ids: MetaCyc RXN-525
- flavanone 3-dioxygenase (EC 1.14.11.9) [Arabidopsis thaliana F3H, FLS1]: eriodictyol + 2-oxoglutarate + O2 = (2R,3R)-dihydroquercetin + succinate + CO2
   note: flavanone 3beta-hydroxylase; natural substrates
   ids: KEGG R03640; MetaCyc RXN-7775; BRENDA BS288658,BS424801
Gene names in square brackets are Swiss-Prot proteins with that EC number.